dimethyl phthalate
Rattus norvegicus, Comparative Toxicogenomics Database, MeSH C024629

Dimethyl phthalate results in increased expression of mRNA:
- Bak1, Bax, Bcl2, Bid, Casp2, Casp3, Casp7, Casp8, Fadd, Fas, Faslg (PMID 35598668)
- Cyp11a1 (PMID 26472102)

Dimethyl phthalate results in decreased expression of mRNA:
- Igf1, Msh2, Myocd, Scarb1, Star (PMID 26472102)

Dimethyl phthalate results in decreased expression of protein:
- Ifng, Il4, Il6, Sod1 (PMID 35598668)

Dimethyl phthalate results in decreased activity of protein:
- Cyp1a2, Cyp2b1 (PMID 27432241)

Dimethyl phthalate binds to protein:
- Afp (PMID 23013281)

Effects on cell and tissue processes:
- dimethyl phthalate affects erythrocyte maturation, in Blood (PMID 35598668)
- dimethyl phthalate affects hemopoiesis, in Blood (PMID 35598668)
- dimethyl phthalate results in increased membrane lipid catabolic process, in Blood, Plasma (PMID 35598668)
- dimethyl phthalate results in increased positive regulation of apoptotic process, in Lymphocytes (PMID 35598668)
- dimethyl phthalate results in increased positive regulation of reactive oxygen species biosynthetic process, in Blood, Plasma (PMID 35598668)
